# 6-deoxy-6-sulfogluconolactonase
EC 3.1.1.99
Class: Hydrolases > Acting on ester bonds > Carboxylic-ester hydrolases
Systematic name: 6-deoxy-6-sulfo-D-glucono-1,5-lactone lactonohydrolase
Also called: SGL lactonase

## Reaction
  6-deoxy-6-sulfo-D-glucono-1,5-lactone + H2O = 6-deoxy-6-sulfo-D-gluconate

## Reactions in KEGG
  6-Deoxy-6-sulfo-D-glucono-1,5-lactone + H2O <=> 6-Deoxy-6-sulfo-D-gluconate (R11242)

## Substrates
  6-deoxy-6-sulfo-D-glucono-1,5-lactone; H2O

## Products
  6-deoxy-6-sulfo-D-gluconate

## Comment
  The enzyme, characterized from the bacterium Pseudomonas putida SQ1, participates in a sulfoquinovose degradation pathway.

## Orthologs
  6-deoxy-6-sulfogluconolactonase (K28632)

## History
  EC 3.1.1.99 created 2016

## References
  Felux AK et al. Entner-Doudoroff pathway for sulfoquinovose degradation in Pseudomonas putida SQ1. Proc Natl Acad Sci U S A 112:E4298-305 (2015) PMID:26195800
